CCNG2 (cyclin G2)
Signalling relations curated in SPIKE. Organism: Homo sapiens.

- Interacts with: PPP2CA (IP) [PMID 16189514]; PTPA (IP) [PMID 16189514]; TP53 (IP) [PMID 16713569]